Enzyme: 6-hydroxymusizin-2-carbonyl-[acyl-carrier protein] thioesterase
EC 3.1.2.35
Class: Hydrolases > Acting on ester bonds > Thioester hydrolases
Systematic name: 6-hydroxymusizin-2-carbonyl-[acyl-carrier protein] hydrolase

Reaction
  6-hydroxymusizin-2-carbonyl-[acyl-carrier protein] + H2O = 6-hydroxymusizin + CO2 + [acyl-carrier protein] (overall reaction)
  (1a) 6-hydroxymusizin-2-carbonyl-[acyl-carrier protein] + H2O = 6-hydroxymusizin carboxylate + [acyl-carrier protein]
  (1b) 6-hydroxymusizin carboxylate = 6-hydroxymusizin + CO2 (spontaneous)

Reactions in KEGG
  6-Hydroxymusizin-2-carbonyl-[acyl-carrier protein] + H2O <=> 6-Hydroxymusizin + CO2 + Acyl-carrier protein (R13624)
  6-Hydroxymusizin-2-carbonyl-[acyl-carrier protein] + H2O <=> 6-Hydroxymusizin carboxylate + Acyl-carrier protein (R13622)
  6-Hydroxymusizin carboxylate <=> 6-Hydroxymusizin + CO2 (R13623)

Substrates
  6-hydroxymusizin-2-carbonyl-[acyl-carrier protein]; H2O; 6-hydroxymusizin carboxylate

Products
  6-hydroxymusizin; CO2; [acyl-carrier protein]; 6-hydroxymusizin carboxylate

Comment
  Found in the mushrooms Calonarius odorifer and Calonarius rufo-olivaceus and the mould Chrysosporium merdarium.

Orthologs
  6-hydroxymusizin-2-carbonyl-ACP/atrochrysone-2-carbonyl-ACP synthase/thioesterase (CoPKS, CrPKS, K28740)
  6-hydroxymusizin-2-carbonyl-[acyl-carrier protein] thioesterase (SPOB, K28743)

History
  EC 3.1.2.35 created 2025

References
  Thiele W et al. A Fasciclin Protein Is Essential for Laccase-Mediated Selective Phenol Coupling in Sporandol Biosynthesis. ACS Chem Biol 15:844-848 (2020) PMID:32227858
  Lohr NA et al. Unprecedented Mushroom Polyketide Synthases Produce the Universal Anthraquinone Precursor. Angew Chem Int Ed Engl 61:e202116142 (2022) PMID:35218274
  Lohr NA et al. The Ketosynthase Domain Controls Chain Length in Mushroom Oligocyclic Polyketide Synthases. Chembiochem 24:e202200649 (2023) PMID:36507600
  Lohr NA et al. Basidiomycete non-reducing polyketide synthases function independently of SAT domains. Fungal Biol Biotechnol 10:17 (2023) PMID:37542286
